(2E,6E)-farnesyl-diphosphate diphosphate-lyase (cyclizing, alpha-muurolene-forming)
KEGG reaction R10004

Equation:
trans,trans-Farnesyl diphosphate <=> alpha-Muurolene + Diphosphate

Compounds:
Diphosphate (C00013, H4P2O7)
trans,trans-Farnesyl diphosphate (C00448, C15H28O7P2)
alpha-Muurolene (C20272, C15H24)

Substrate-product pairs:
trans,trans-Farnesyl diphosphate / alpha-Muurolene (RC02990)

Enzymes:
alpha-muurolene synthase (EC 4.2.3.125)

Cross-references:
RHEA: 33106
